Ortholog: tubulin polymerization-promoting protein family member 3
KEGG ortholog K25872
Symbol: TPPP3

## Functional classification
  KEGG Orthology (KO) > Brite Hierarchies > Protein families: genetic information processing > Chromosome and associated proteins
  Chromosome and associated proteins > Eukaryotic type > Centrosome formation proteins > Microtubules and associated factors > Microtubule-associated proteins

## Genes in model organisms
  Homo sapiens (human): TPPP3
  Mus musculus (house mouse): Tppp3
  Rattus norvegicus (rat): Tppp3
  Danio rerio (zebrafish): tppp3

## References
  Zhou W et al. Depletion of tubulin polymerization promoting protein family member 3 suppresses HeLa cell proliferation. Mol Cell Biochem 333:91-8 (2010) doi:10.1007/s11010-009-0208-0
